Trim25 (MGI:MGI:102749)
Organism: Mus musculus
Type: Gene Ontology causal activity model

Annotated activities:
- Trim25 acts causally upstream of or within cellular response to leukemia inhibitory factor [expression pattern: PMID 20439489]
Other statements:
- Trim25 (located in cytoplasm) [direct assay: PMID 11331580]